# COMM domain containing 4
KEGG ortholog K22560
Symbol: COMMD4

## Functional classification
* KEGG Orthology (KO) > Brite Hierarchies > Protein families: genetic information processing > Ubiquitin system
* Ubiquitin system > Ubiquitin ligases (E3) > Multi subunit type E3 > Multi subunit type E3 associated proteins

## Genes in model organisms
* Homo sapiens (human): COMMD4
* Mus musculus (house mouse): Commd4
* Drosophila melanogaster (fruit fly): CG34039
* Caenorhabditis elegans (nematode): T28F2.2
* Rattus norvegicus (rat): Commd4
* Danio rerio (zebrafish): commd4

## References
* Burstein E et al. COMMD proteins, a novel family of structural and functional homologs of MURR1. J Biol Chem 280:22222-32 (2005) doi:10.1074/jbc.M501928200
